Curated chemical-gene interactions, Comparative Toxicogenomics Database
Organism: Rattus norvegicus

The compound results in increased activity of protein:
- Gpt (PMID 35298131)

Effects on cell and tissue processes:
- the compound affects adenine metabolic process, in Urine (PMID 35298131)
- [the compound affects adenine metabolic process] which results in decreased abundance of 6-methyladenine, in Urine (PMID 35298131)
- the compound affects amino acid metabolic process, in Serum (PMID 35298131)
- the compound affects amino acid metabolic process, in Urine (PMID 35298131)
- [the compound affects amino acid metabolic process] which results in decreased abundance of Betaine, in Serum (PMID 35298131)
- [the compound affects amino acid metabolic process] which results in decreased abundance of Leucine, in Serum (PMID 35298131)
- [the compound affects amino acid metabolic process] which results in decreased abundance of Phenylalanine, in Serum (PMID 35298131)
- [the compound affects amino acid metabolic process] which results in decreased abundance of phenylpyruvic acid, in Serum (PMID 35298131)
- [the compound affects amino acid metabolic process] which results in increased abundance of 1-methylhistidine, in Urine (PMID 35298131)
- [the compound affects amino acid metabolic process] which results in increased abundance of 3-hydroxybenzeneacetic acid, in Urine (PMID 35298131)
- [the compound affects amino acid metabolic process] which results in increased abundance of 3-phenylpropionylglycine, in Serum (PMID 35298131)
- [the compound affects amino acid metabolic process] which results in increased abundance of hippuric acid, in Serum (PMID 35298131)
- [the compound affects amino acid metabolic process] which results in increased abundance of Indican, in Urine (PMID 35298131)
- [the compound affects amino acid metabolic process] which results in increased abundance of muconic acid, in Urine (PMID 35298131)
- [the compound affects amino acid metabolic process] which results in increased abundance of Tryptophan, in Serum (PMID 35298131)
- the compound affects arachidonic acid metabolic process, in Serum (PMID 35298131)
- [the compound affects arachidonic acid metabolic process] which results in increased abundance of Arachidonic Acid, in Serum (PMID 35298131)
- the compound affects benzoate metabolic process, in Urine (PMID 35298131)
- [the compound affects benzoate metabolic process] which results in increased abundance of 4-hydroxybenzoic acid, in Urine (PMID 35298131)
- the compound affects cholesterol metabolic process, in Serum (PMID 35298131)
- [the compound affects cholesterol metabolic process] which results in decreased abundance of cholesteryl sulfate, in Serum (PMID 35298131)
- the compound affects creatinine metabolic process, in Serum (PMID 35298131)
- the compound affects creatinine metabolic process, in Urine (PMID 35298131)
- [the compound affects creatinine metabolic process] which results in decreased abundance of Creatinine, in Urine (PMID 35298131)
- [the compound affects creatinine metabolic process] which results in increased abundance of Creatinine, in Serum (PMID 35298131)
- the compound affects cytosine metabolic process, in Urine (PMID 35298131)
- [the compound affects cytosine metabolic process] which results in increased abundance of Cytosine, in Urine (PMID 35298131)
- the compound affects D-gluconate metabolic process, in Urine (PMID 35298131)
- [the compound affects D-gluconate metabolic process] which results in increased abundance of gluconic acid, in Urine (PMID 35298131)
- the compound affects fatty acid metabolic process, in Serum (PMID 35298131)
- the compound affects fatty acid metabolic process, in Urine (PMID 35298131)
- [the compound affects fatty acid metabolic process] which results in decreased abundance of 3-(indol-3-yl)propionic acid, in Serum (PMID 35298131)
- [the compound affects fatty acid metabolic process] which results in decreased abundance of 7-hydroxyoctanoic acid, in Urine (PMID 35298131)
- [the compound affects fatty acid metabolic process] which results in decreased abundance of Carnitine, in Serum (PMID 35298131)
- [the compound affects fatty acid metabolic process] which results in decreased abundance of Heptanoic Acids, in Urine (PMID 35298131)
- [the compound affects fatty acid metabolic process] which results in decreased abundance of pelargonic acid, in Urine (PMID 35298131)
- [the compound affects fatty acid metabolic process] which results in decreased abundance of sebacic acid, in Urine (PMID 35298131)
- [the compound affects fatty acid metabolic process] which results in decreased abundance of suberic acid, in Urine (PMID 35298131)
- [the compound affects fatty acid metabolic process] which results in increased abundance of Butyric Acid, in Urine (PMID 35298131)
- [the compound affects fatty acid metabolic process] which results in increased abundance of threonic acid, in Serum (PMID 35298131)
- the compound affects guanine metabolic process, in Urine (PMID 35298131)
- [the compound affects guanine metabolic process] which results in decreased abundance of 7-methylguanine, in Urine (PMID 35298131)
- the compound affects hydrocarbon metabolic process, in Serum (PMID 35298131)
- the compound affects hydrocarbon metabolic process, in Urine (PMID 35298131)
- [the compound affects hydrocarbon metabolic process] which results in increased abundance of 4-cresol sulfate, in Serum (PMID 35298131)
- [the compound affects hydrocarbon metabolic process] which results in increased abundance of 4-cresol sulfate, in Urine (PMID 35298131)
- the compound affects icosanoid metabolic process, in Serum (PMID 35298131)
- [the compound affects icosanoid metabolic process] which results in decreased abundance of Eicosapentaenoic Acid, in Serum (PMID 35298131)
- the compound affects indole metabolic process, in Urine (PMID 35298131)
- [the compound affects indole metabolic process] which results in decreased abundance of 5-hydroxy-6-methoxyindole glucuronide, in Urine (PMID 35298131)
- the compound results in increased L-aspartate:2-oxoglutarate aminotransferase activity, in Serum (PMID 35298131)
- the compound affects linoleic acid metabolic process, in Serum (PMID 35298131)
- [the compound affects linoleic acid metabolic process] which results in decreased abundance of 12-ketolithocholic acid, in Serum (PMID 35298131)
- [the compound affects linoleic acid metabolic process] which results in decreased abundance of 13-hydroperoxy-9,11-octadecadienoic acid, in Serum (PMID 35298131)
- [the compound affects linoleic acid metabolic process] which results in decreased abundance of 7-ketolithocholic acid, in Serum (PMID 35298131)
- [the compound affects linoleic acid metabolic process] which results in decreased abundance of Deoxycholic Acid, in Serum (PMID 35298131)
- [the compound affects linoleic acid metabolic process] which results in decreased abundance of Glycodeoxycholic Acid, in Serum (PMID 35298131)
- [the compound affects linoleic acid metabolic process] which results in decreased abundance of octadecane-1,18-dioic acid, in Serum (PMID 35298131)
- [the compound affects linoleic acid metabolic process] which results in decreased abundance of palmitoleic acid, in Serum (PMID 35298131)
- the compound affects lipid metabolic process, in Serum (PMID 35298131)
- [the compound affects lipid metabolic process] which results in decreased abundance of oleylamide, in Serum (PMID 35298131)
- the compound results in increased necrotic cell death, in Liver (PMID 35298131)
- the compound affects pantothenate metabolic process, in Urine (PMID 35298131)
- [the compound affects pantothenate metabolic process] which results in decreased abundance of Pantothenic Acid, in Urine (PMID 35298131)
- the compound affects riboflavin metabolic process, in Urine (PMID 35298131)
- [the compound affects riboflavin metabolic process] which results in decreased abundance of Riboflavin, in Urine (PMID 35298131)
- the compound affects sphingolipid metabolic process, in Serum (PMID 35298131)
- [the compound affects sphingolipid metabolic process] which results in decreased abundance of sphingosine 1-phosphate, in Serum (PMID 35298131)
- the compound affects terpene metabolic process, in Urine (PMID 35298131)
- [the compound affects terpene metabolic process] which results in decreased abundance of perillic acid, in Urine (PMID 35298131)
- the compound affects unsaturated fatty acid metabolic process, in Serum (PMID 35298131)
- [the compound affects unsaturated fatty acid metabolic process] which results in decreased abundance of arachidic acid, in Serum (PMID 35298131)
- [the compound affects unsaturated fatty acid metabolic process] which results in increased abundance of Docosahexaenoic Acids, in Serum (PMID 35298131)
- the compound affects urea metabolic process, in Urine (PMID 35298131)
- [the compound affects urea metabolic process] which results in decreased abundance of Allantoin, in Urine (PMID 35298131)
- the compound affects xanthine metabolic process, in Urine (PMID 35298131)
- [the compound affects xanthine metabolic process] which results in decreased abundance of Uric Acid, in Urine (PMID 35298131)

Compound: paclobutrazol (MeSH C053370)
